Target: MILR1
Organism: Homo sapiens
Identifier: Q7Z6M3
Protein name: Allergin-1

Regulation collected from pathway and interaction resources:
1. IGSF10 (Immunoglobulin superfamily member 10) acts on MILR1 [Cellinker, Wojtowicz2020; PMID 32822567]
2. IL1RAPL1 (Interleukin-1 receptor accessory protein-like 1) acts on MILR1 [Cellinker; PMID 32589946]
3. IL1RAPL2 (X-linked interleukin-1 receptor accessory protein-like 2) acts on MILR1 [Cellinker; PMID 32589946]
4. AR (Androgen receptor) regulates transcription of MILR1 [HTRIdb; PMID 20610535]

Intercellular roles and location: adhesion, cell adhesion, cell surface, extracellular, plasma membrane, plasma membrane transmembrane, receptor, transmembrane, transmembrane predicted